urate conversion to allantoin II in Streptomyces coelicolor A3(2)
Subsystem of Sco-GEM, a genome-scale metabolic model of Streptomyces coelicolor A3(2). It holds 1 reaction and 1 gene.
The model file names no subsystems; reactions are grouped by the subsystem or pathway that their identifiers have in BiGG, VMH, KEGG or MetaCyc, so a group may be only a fragment of its pathway.

1. FAD-dependent urate hydroxylase (URHYD), EC 1.14.13.113
   H+ + NADH + O2 + Urate -> 5-Hydroxyisourate + H2O + NAD+  (cytoplasm)
   Genes: G_SCO1338 [SCO1338]